Pathway figure: The aryl hydrocarbon signaling pathway
Paper: The Role of Aryl Hydrocarbon Receptor and Crosstalk with Estrogen Receptor in Response of Breast Cancer Cells to the Novel Antitumor Agents Benzothiazoles and Aminoflavone. Mariana A. Callero, et al. Int J Breast Cancer. 2011;2011:923250. PMC3262585, F1
Candidate Homo sapiens genes, from OCR of the figure and alias matching: ARNT, HSP90AA1, AHR
